Reaction: NADP(+) (MNXM5) + (+)-isomenthol (MNXM9354) = NADPH (MNXM738702) + Phellandral (MNXM74856)
Not balanced or not checked.

The same reaction in each source database:
- ModelSEED: NADP + (+)-isomenthol = NADPH + 3 H+ + 4-isopropylcyclohexenecarbaldehyde

Names: alcohol dehydrogenase [NAD(P)+]; ALCOHOL-DEHYDROGENASE-NADP+-RXN.c.metaexp.CPD-12467_CPD-4944_NADP_NADPH; alcohol dehydrogenase [NAD(P)]; alcohol:NAD(P)+ oxidoreductase; aldehyde reductase (NADPH/NADH); retinal reductase; alcohol dehydrogenase [NAD(P)(+)]
EC numbers: 1.1.1.71 (alcohol dehydrogenase [NAD(P)(+)])
Source identifiers: ModelSEED rxn35888
MetaNetX MNXR181224
